Nodularin (cpd11354) in ModelSEED biochemistry

formula C41H59N8O10, charge -1, mass 823.0; SMILES C/C=C1\C(=O)NC(C(=O)[O-])C(C)C(=O)NC(CCCNC(N)=[NH2+])C(=O)NC(/C=C/C(C)=C/C(C)C(Cc2ccccc2)OC)C(C)C(=O)NC(C(=O)[O-])CCC(=O)N1C; InChIKey IXBQSRWSVIBXNC-ANPQUZCZSA-M

KEGG C15713; MetaCyc CPD-10366

Formed in:
- H2O [inside] + ATP [inside] + Nodularin [outside] => ADP [inside] + Phosphate [inside] + H+ [inside] + Nodularin [inside] (rxn18590, EC 3.6.3.23)